Relations of Homo sapiens IL23A in Comparative Toxicogenomics Database, through Pathway Commons
This database curates links between chemicals and genes. Its gene-to-gene pairs are inferred by rule, often only because both genes are linked to the same chemical, so the cited papers may not show a direct effect.

IL23A controls expression of CCL20 [PMID 19273625]; CCR6 [PMID 19273625]; IL10; IL17F [PMID 19273625]; RORC.
IL23A has its expression controlled by C5; IFNG [PMID 18490488].
IL23A has its state changed by AQP7 [PMID 11972053, 25680285]; AQP9 [PMID 11972053, 19341753, 25680285]; AS3MT [PMID 25680285, 28537708]; CTSL [PMID 23968587, 25680285]; GSTO1 [PMID 16930657, 25680285]; IFNG [PMID 18490488]; PNP [PMID 12928150, 19248796, 25680285]; SLCO1B1 [PMID 16479312, 25680285].
IL23A is affected by (1->3)-beta-D-glucan [PMID 18490488]; 17beta-estradiol [PMID 20823114]; 2-tert-butylhydroquinone [PMID 25680285]; 6alpha-methylprednisolone [PMID 19192274]; Lactic Acid [PMID 30851411]; N(alpha)-methyl-L-tryptophan [PMID 31054353]; Resveratrol [PMID 23557933]; S-(1,2-dichlorovinyl)-L-cysteine [PMID 35811015]; Vincristine [PMID 23649840]; apilimod [PMID 17053051, 21348542]; aripiprazole [PMID 31476115]; aristolochic acid A [PMID 33212167]; arsenite(3-) [PMID 25680285]; azathioprine [PMID 19192274]; benzo[a]pyrene [PMID 20064835, 27901495]; beta-naphthoflavone [PMID 32151702]; bis(2-chloroethyl) sulfide [PMID 25102026]; bortezomib [PMID 17895889]; bucladesine [PMID 19273625, 20823114]; butanal [PMID 26079696]; cadmium atom [PMID 22562489]; cisplatin [PMID 27594783]; copper(II) sulfate [PMID 19549813]; decabromodiphenyl ether [PMID 24834073]; diclofenac [PMID 19192274].
IL23A is affected by dimethyl sulfoxide [PMID 24834073]; disodium selenite [PMID 18175754]; doxorubicin [PMID 29803840]; ethyl methanesulfonate [PMID 23649840]; fragrance [PMID 24768652]; hydroquinone O-beta-D-glucopyranoside [PMID 17103032]; lipopolysaccharide [PMID 15516327, 15860229, 17464197, 18490488, 21097874, 21742974 and 6 more]; malathion [PMID 37047231]; medroxyprogesterone acetate [PMID 20823114]; methotrexate [PMID 19192274, 24449571]; methylarsonous acid [PMID 20045430]; misoprostol [PMID 19273625]; muramyl dipeptide [PMID 18490488]; nickel atom [PMID 23195993, 24768652]; nickel sulfate [PMID 30421605]; ozone [PMID 31476115]; paraquat [PMID 34097952]; peptidoglycan [PMID 15860229]; phorbol 12,13-dibutanoate [PMID 15516327]; piroxicam [PMID 19192274]; poly(methyl methacrylate) macromolecule [PMID 34245821]; prednisolone [PMID 19192274]; prostaglandin E2 [PMID 19273625]; resiquimod [PMID 18490488]; silicon dioxide [PMID 23806026, 25895662].
IL23A is affected by simvastatin [PMID 18453621, 22305382]; sodium arsenite [PMID 34032870]; sodium aurothiomalate [PMID 19192274]; titanium dioxide [PMID 19695317]; tunicamycin [PMID 33545341]; wortmannin [PMID 16116186]; zoledronic acid [PMID 20977926].
IL23A is in a complex with IL12B.